Dimethindene maleate (USAN)
KEGG drug D01343
Also called: Dimetindene maleate (JAN); Forhistal maleate (TN)

Properties
Formula: C20H24N2. C4H4O4
Exact mass: 408.2049
Mol weight: 408.49

Efficacy
Antiallergic, H1 receptor antagonist

Targets
HRH1

Pathways of the targets
Calcium signaling pathway (hsa04020)
Neuroactive ligand-receptor interaction (hsa04080)

Interactions
Drug interaction

Class
Anti-allergic agent
DG01557  Histamine receptor antagonist
DG01482  Histamine receptor H1 antagonist

Classification
Anatomical Therapeutic Chemical (ATC) classification > D DERMATOLOGICALS > D04 ANTIPRURITICS, INCL. ANTIHISTAMINES, ANESTHETICS, ETC. > D04A ANTIPRURITICS, INCL. ANTIHISTAMINES, ANESTHETICS, ETC. > D04AA Antihistamines for topical use > D04AA13 Dimetindene
Anatomical Therapeutic Chemical (ATC) classification > R RESPIRATORY SYSTEM > R06 ANTIHISTAMINES FOR SYSTEMIC USE > R06A ANTIHISTAMINES FOR SYSTEMIC USE > R06AB Substituted alkylamines > R06AB03 Dimetindene
Drug groups > Anti-allergic agent > DG01557  Histamine receptor antagonist > DG01482  Histamine receptor H1 antagonist > DG00386  Dimetindene
Target-based classification of drugs > G Protein-coupled receptors > Rhodopsin family > Histamine > HRH1

Comment
ATC code: D04AA13 R06AB03
Chemical structure group: DG00386

Cross-references
CAS: 3614-69-5
PubChem: 7848406
LigandBox: D01343
NIKKAJI: J220.175E
